Causal activity model. Organism: Homo sapiens, Human alphaherpesvirus 1 strain 17.

1. protein-glutamine glutaminase activity, enabled by UL37 [PMID 30092200]
   input: CGAS [PMID 30092200]
   occurs in: host cell cytoplasm [PMID 20505007]
   part of: symbiont-mediated suppression of host cytoplasmic pattern recognition receptor signaling pathway [PMID 30092200]
   directly negatively regulates (-) step 2 (CGAS 2',3'-cyclic GMP-AMP synthase activity) [PMID 30092200]

2. 2',3'-cyclic GMP-AMP synthase activity, enabled by CGAS [PMID 23258413]
   occurs in: cytoplasm [PMID 23258413]
   output: 2'-3'-cGAMP(2-) [PMID 23258413]
   part of: cytoplasmic pattern recognition receptor signaling pathway [PMID 23258413]

3. 2',3'-cyclic GMP-AMP binding, enabled by STING1 [PMID 23747010]
   input: 2'-3'-cGAMP(2-) [PMID 23747010]
   occurs in: endoplasmic reticulum-Golgi intermediate compartment membrane [PMID 30842662]
   part of: cytoplasmic pattern recognition receptor signaling pathway [PMID 23910378]

Gene products: CGAS, STING1, UL37

Model: HHV1-UL37 inhibition of host cGAS-STING pathway via cGAS deamidation (Human-Herpesvirus)